melatonin (Homo sapiens): relations recorded in Recon X
These relations were computed from reaction records, so a cited paper may support only one of the underlying steps.

melatonin is produced from 6-hydroxymelatonin [PMID 12044950]; N-acetylserotonin [PMID 7989373, 8397829]; N-gamma-Acetyl-N-2-Formyl-5-Methoxykynurenamine [PMID 12044950]; S-adenosyl-L-methionine [PMID 8397829].
melatonin is used to produce 6-hydroxymelatonin [PMID 12044950, 15616152]; N-gamma-Acetyl-N-2-Formyl-5-Methoxykynurenamine [PMID 4814344, 12044950].
melatonin reacts with superoxide [PMID 12044950].